diterpene phytoalexins precursors biosynthesis (BRENDA pathway; reactions matched in BKMS-react)

1. geranylgeranyl diphosphate = (+)-copalyl diphosphate
   enzyme: copalyl diphosphate synthase (EC 5.5.1.12); ent-copalyl diphosphate synthase (EC 5.5.1.13) [Arabidopsis thaliana GA1]; syn-copalyl-diphosphate synthase (EC 5.5.1.14)
   note: subsequently R05092; natural substrates
   ids: KEGG R02068,R06298,R06312; MetaCyc 5.5.1.13-RXN,RXN-4861,RXN-8528; BRENDA BR40507,BR44349,BS386478
2. ent-copalyl diphosphate = ent-cassa-12,15-diene + diphosphate
   enzyme: ent-cassa-12,15-diene synthase (EC 4.2.3.28)
   note: natural substrates
   ids: KEGG R09119; MetaCyc RXN-4881; BRENDA BR48888
3. ent-copalyl diphosphate = ent-sandaracopimara-8(14),15-diene + diphosphate
   enzyme: ent-kaurene synthase (EC 4.2.3.19) [Arabidopsis thaliana GA2]; ent-sandaracopimaradiene synthase (EC 4.2.3.29)
   note: natural substrates
   ids: KEGG R09120; MetaCyc RXN-4884; BRENDA BR48889
4. ent-copalyl diphosphate = ent-pimara-8(14),15-diene + diphosphate
   enzyme: ent-pimara-8(14),15-diene synthase (EC 4.2.3.30)
   note: natural substrates
   ids: KEGG R09121; MetaCyc RXN-7788; BRENDA BR48890
5. ent-copalyl diphosphate = ent-isokaurene + diphosphate
   enzyme: ent-isokaurene synthase (EC 4.2.3.103); ent-kaurene synthase (EC 4.2.3.19) [Arabidopsis thaliana GA2]
   note: natural substrates
   ids: MetaCyc RXN-12593; BRENDA BR49997
6. 9alpha-copalyl diphosphate = stemar-13-ene + diphosphate
   enzyme: stemar-13-ene synthase (EC 4.2.3.33)
   note: natural substrates
   ids: KEGG R09115; MetaCyc RXN-4882; BRENDA BR48893
7. 9alpha-copalyl diphosphate = stemod-13(17)-ene + diphosphate
   enzyme: stemar-13-ene synthase (EC 4.2.3.33); stemod-13(17)-ene synthase (EC 4.2.3.34)
   note: natural substrates
   ids: KEGG R09116; MetaCyc RXN-9291; BRENDA BR48894,BS444188
8. 9alpha-copalyl diphosphate = 9beta-pimara-7,15-diene + diphosphate
   enzyme: syn-pimara-7,15-diene synthase (EC 4.2.3.35)
   note: natural substrates
   ids: KEGG R09117; MetaCyc RXN-4883; BRENDA BR48895,BS444409
9. ent-sandaracopimaradiene + [reduced NADPH-hemoprotein reductase] + O2 = ent-sandaracopimaradien-3beta-ol + [oxidized NADPH-hemoprotein reductase] + H2O
   enzyme: ent-sandaracopimaradiene 3-hydroxylase (EC 1.14.14.70)
   note: natural substrates, generic, protein
   ids: BRENDA BR51029
10. ent-sandaracopimaradien-3beta-ol + [reduced NADPH-hemoprotein reductase] + O2 = oryzalexin E + [oxidized NADPH-hemoprotein reductase] + H2O
   enzyme: oryzalexin E synthase (EC 1.14.14.122)
   note: natural substrates, generic, protein
   ids: BRENDA BR51030
11. ent-sandaracopimaradien-3beta-ol + [reduced NADPH-hemoprotein reductase] + O2 = oryzalexin D + [oxidized NADPH-hemoprotein reductase] + H2O
   enzyme: oryzalexin D synthase (EC 1.14.14.123)
   note: natural substrates, generic, protein
   ids: BRENDA BR51031
12. ent-isokaurene + O2 + [reduced NADPH-hemoprotein reductase] = ent-isokauren-2beta-ol + [oxidized NADPH-hemoprotein reductase] + H2O
   enzyme: ent-isokaurene C2/C3-hydroxylase (EC 1.14.14.76)
   note: natural substrates, generic, protein
   ids: BRENDA BR52394,BS418604
13. ent-isokauren-2beta-ol + O2 + [reduced NADPH-hemoprotein reductase] = ent-isokaurene-2beta,3beta-diol + [oxidized NADPH-hemoprotein reductase] + H2O
   enzyme: ent-isokaurene C2/C3-hydroxylase (EC 1.14.14.76)
   note: natural substrates, generic, protein
   ids: BRENDA BR52395
Gene names in square brackets are Swiss-Prot proteins with that EC number.